Organism: Cyanidium caldarium (Red alga)

Sub-pathway: N(2)-acetyl-L-ornithine from L-glutamate
Step 2 of 4: Acetylglutamate kinase, gene argB, UniProt Q9TLT0, EC 2.7.2.8
  N-acetyl-L-glutamate + ATP = N-acetyl-L-glutamyl 5-phosphate + ADP [RHEA:14629]
  Location: Plastid, chloroplast
  Evidence for the pathway: by sequence model

Sub-pathway: carbamoyl phosphate from bicarbonate
Step 1 of 1: Carbamoyl phosphate synthase small chain, gene carA, UniProt O19886, EC 6.3.5.5
  hydrogencarbonate + L-glutamine + 2 ATP + H2O = carbamoyl phosphate + L-glutamate + 2 ADP + phosphate + 2 H(+) [RHEA:18633]
  L-glutamine + H2O = L-glutamate + NH4(+) [RHEA:15889]
  Location: Plastid, chloroplast
  Function: Small subunit of the glutamine-dependent carbamoyl phosphate synthetase (CPSase). CPSase catalyzes the formation of carbamoyl phosphate from the ammonia moiety of glutamine, carbonate, and phosphate donated by ATP, constituting the first step of 2 biosynthetic pathways, one leading to arginine and/or urea and the other to pyrimidine nucleotides. The small subunit (glutamine amidotransferase) binds and cleaves glutamine to supply the large subunit with the substrate ammonia.
  Evidence for the pathway: by sequence model

Pathway: L-arginine biosynthesis (amino-acid biosynthesis) in Cyanidium caldarium (Red alga).
